Protein: MARK2 (microtubule affinity regulating kinase 2)
Organism: Homo sapiens
Source: PhosphoSitePlus regulatory sites
Protein type: EC 2.7.11.1; EC 2.7.11.26; KINASE; Kinase, protein; Protein kinase, CAMK; Protein kinase, Ser/Thr (non-receptor)
UniProt: Q7KZI7-13

Modified sites with a known effect (9):
- T208 phosphorylation: TFGNKLDtFCGSPPY | domain Pkinase | function: molecular association, regulation; protein conformation; enzymatic activity, induced | protein binding: CBP (disrupted) | PMID 22238344; 28711359; 35469920
- S212 phosphorylation: KLDTFCGsPPYAAPE | domain Pkinase | function: enzymatic activity, inhibited | process: cell differentiation, altered; cytoskeletal reorganization | note: GSK3B coexpression inhibits MARK2 enzymatic activity. | PMID 18424437
- T324 phosphorylation: RYNEVMAtYLLLGYK | domain UBA | function: intracellular localization | process: cytoskeletal reorganization; cell growth, altered | PMID 18760999
- S400 phosphorylation: HKVQRSVsANPKQRR | function: molecular association, regulation; intracellular localization | protein binding: 14-3-3 beta (induced) | PMID 19011111
- S409 phosphorylation: NPKQRRFsDQAAGPA | function: enzymatic activity, inhibited | process: neural plasticity; cytoskeletal reorganization | note: 1) PKAC inhibits phosphorylation of Tau caused by MARK-2. 2) PKAC acts as a negative regulator of MARK-2 in regulating microtubule stability and neurite outgrowth. | PMID 25512381
- S456 phosphorylation: STAKVPAsPLPGLER | process: cell cycle regulation; carcinogenesis, induced; apoptosis, inhibited | PMID 35780183
- S569 phosphorylation: PQRVPVAsPSAHNIS | process: cell cycle regulation; carcinogenesis, induced; apoptosis, inhibited | PMID 35780183
- T596 phosphorylation: RGVSSRStFHAGQLR | function: molecular association, regulation; intracellular localization; enzymatic activity, inhibited; phosphorylation; enzymatic activity, induced | process: translation, induced; signaling pathway regulation | protein binding: 14-3-3 beta (induced) | note: induces elF2 phosphorylation and hence the PKCd-MARK2-eIF2a signaling pathway | PMID 15084291; 15324659; 19011111; 33705388
- S619 phosphorylation: PYGVTPAsPSGHSQG | process: cell cycle regulation; carcinogenesis, induced; apoptosis, inhibited | PMID 35780183
